# Tryptophan metabolism (PW000815, ec00380)

Organism: Escherichia coli K-12 MG1655
Source: ECMDB

## Reactions of these enzymes among the pathway's metabolites
1. 2 Hydrogen peroxide => Oxygen + 2 Water (PMID 22102590); enzyme: Catalase HPII (katE), Catalase-peroxidase (katG)
2. 2-Aminobenzoic acid + Phosphoribosyl pyrophosphate => Pyrophosphate + N-(5-phosphoribosyl)-anthranilate; enzyme: Anthranilate synthase component II (trpD)
3. N-(5-phosphoribosyl)-anthranilate => 1-(o-carboxyphenylamino)-1'-deoxyribulose 5'-phosphate; enzyme: Tryptophan biosynthesis protein trpCF (trpC)
4. 1-(o-carboxyphenylamino)-1'-deoxyribulose 5'-phosphate + Hydrogen ion => Water + Carbon dioxide; enzyme: Tryptophan biosynthesis protein trpCF (trpC)
5. 1-(o-carboxyphenylamino)-1'-deoxyribulose 5'-phosphate + Hydrogen ion => Water + Carbon dioxide + (1S,2R)-1-C-(indol-3-yl)glycerol 3-phosphate; enzyme: Tryptophan biosynthesis protein trpCF (trpC)
6. (1S,2R)-1-C-(indol-3-yl)glycerol 3-phosphate => D-Glyceraldehyde 3-phosphate + Indole; enzyme: Tryptophan synthase alpha chain (trpA)
7. Indole + L-Serine => Water + L-Tryptophan (R00674; PMID 21988831); enzyme: Tryptophan synthase alpha chain (trpA), Tryptophan synthase beta chain (trpB)
8. L-Tryptophan => Hydrogen Ion + Indole + 2-Aminoacrylic acid; enzyme: Tryptophanase (tnaA)
9. 2-(1,2-Epoxy-1,2-dihydrophenyl)acetyl-CoA => 2-Oxepin-2(3H)-ylideneacetyl-CoA; enzyme: Probable enoyl-CoA hydratase paaF (paaF), Probable enoyl-CoA hydratase paaG (paaG)
10. L-Serine => Ammonium + Pyruvic acid (PMID 21988831); enzyme: Tryptophanase (tnaA)
11. 2 Acetyl-CoA <=> Acetoacetyl-CoA + Coenzyme A (R00238; PMID 21988831); enzyme: Acetyl-CoA acetyltransferase (atoB), Probable acetyl-CoA acetyltransferase (yqeF)
12. Acetoacetyl-CoA => Coenzyme A + Acetyl-CoA; enzyme: Acetyl-CoA acetyltransferase (atoB)

## Proteins
2-oxoglutarate dehydrogenase E1 component (sucA, b0726, P0AFG3); Acetyl-CoA acetyltransferase (atoB, b2224, P76461); Anthranilate synthase component 1 (trpE, b1264, P00895); Anthranilate synthase component II (trpD, b1263, P00904); Catalase HPII (katE, b1732, P21179); Catalase-peroxidase (katG, b3942, P13029); Fatty acid oxidation complex subunit alpha (fadB, b3846, P21177); Fatty acid oxidation complex subunit alpha_ (fadJ, b2341, P77399); Probable acetyl-CoA acetyltransferase (yqeF, b2844, Q46939); Probable enoyl-CoA hydratase paaF (paaF, b1393, P76082); Probable enoyl-CoA hydratase paaG (paaG, b1394, P77467); Tryptophan biosynthesis protein trpCF (trpC, b1262, P00909); Tryptophan synthase alpha chain (trpA, b1260, P0A877); Tryptophan synthase beta chain (trpB, b1261, P0A879); Tryptophanase (tnaA, b3708, P0A853); Tryptophanyl-tRNA synthetase (trpS, b3384, P00954)

## Metabolites
N-(5-phosphoribosyl)-anthranilate; (1S,2R)-1-C-(indol-3-yl)glycerol 3-phosphate; 1-(o-carboxyphenylamino)-1'-deoxyribulose 5'-phosphate; 2-(1,2-Epoxy-1,2-dihydrophenyl)acetyl-CoA; 2-Aminoacrylic acid; 2-Aminobenzoic acid; 2-Iminopropanoate; 2-Oxepin-2(3H)-ylideneacetyl-CoA; 3-Hydroxyanthranilic acid; Acetoacetyl-CoA; Acetyl-CoA; Adenosine monophosphate; Adenosine triphosphate; Ammonia; Ammonium; Carbon dioxide; Chorismate; Cinnavalininate; Coenzyme A; Crotonoyl-CoA; D-Glyceraldehyde 3-phosphate; Glutaryl-CoA; Hydrogen ion; Hydrogen peroxide; Indole; L-Glutamate; L-Glutamine; L-Serine; L-Tryptophan; NAD; NADH; Oxoadipic acid; Oxygen; Phosphoribosyl pyrophosphate; Pyrophosphate; Pyruvic acid; Quinolinic acid; Water; alpha-Ketoglutarate; trans-2,3-Dehydroacyl-CoA